Type: peptide

Targets:
1. V1A receptor [AVPR1A] (agonist, full agonist; pKi 7.5; human; PMID 12446593)
2. V1B receptor [AVPR1B] (agonist, full agonist; pKi 9.0; human; PMID 12446593)
3. V2 receptor [AVPR2] (agonist, full agonist; pKi 8.4; human; PMID 12446593)

Ligand: [Val4]AVP